A biochemical reaction

[Equation]
ATP + Deamino-NAD+ + Ammonia <=> AMP + Diphosphate + NAD+

[Compounds]
  ATP (C00002, C10H16N5O13P3)
  NAD+ (C00003, C21H28N7O14P2)
  Diphosphate (C00013, H4P2O7)
  Ammonia (C00014, NH3)
  AMP (C00020, C10H14N5O7P)
  Deamino-NAD+ (C00857, C21H27N6O15P2)

[Substrate-product pairs]
  NAD+ / Deamino-NAD+ (RC00100)

[Pathways]
  Nicotinate and nicotinamide metabolism (map00760)
  Metabolic pathways (map01100)
  Biosynthesis of cofactors (map01240)

[Modules]
  NAD biosynthesis, aspartate => quinolinate => NAD (M00115)
  NAD biosynthesis, tryptophan => quinolinate => NAD (M00912)

Name of this reaction: deamido-NAD+:ammonia ligase (AMP-forming)
KEGG reaction R00189

[Enzymes]
  NAD+ synthase (EC 6.3.1.5)
  NAD+ synthase (glutamine-hydrolysing) (EC 6.3.5.1)

[Orthologs]
  NAD+ synthase (nadE, K01916): E. coli nadE

[Cross-references]
  RHEA: 21191
